# ZKSCAN7 (zinc finger with KRAB and SCAN domains 7)

Organism: Homo sapiens
Source: CollecTRI
Content: signed transcription factor to target gene interactions collected from curated and text-mined resources

Activated targets (1):
- POU5F1 (POU class 5 homeobox 1): ExTRI, NTNU curated; PMID 23314702

Targets with no sign in the literature, counted as activated by default (13):
- AP3B1 (adaptor related protein complex 3 subunit beta 1): ExTRI; PMID 12271125
- CBX1 (chromobox 1): ExTRI; PMID 20221260
- CHEK2 (checkpoint kinase 2): ExTRI; PMID 14514889
- EPCAM (epithelial cell adhesion molecule): ExTRI; PMID 17186549
- FGFR1 (fibroblast growth factor receptor 1): ExTRI; PMID 20221260
- GDNF (glial cell derived neurotrophic factor): ExTRI; PMID 21147986
- IGF2 (insulin like growth factor 2): ExTRI; PMID 19733567, 7862533
- INS (insulin): ExTRI; PMID 19733567
- KRT9 (keratin 9): ExTRI; PMID 20221260
- ME3 (malic enzyme 3): ExTRI; PMID 20221260
- PTCH1 (patched 1): ExTRI; PMID 22391310
- TERT (telomerase reverse transcriptase): ExTRI; PMID 20145034
- TRIM28 (tripartite motif containing 28): ExTRI; PMID 20221260
